Organism: Escherichia coli K-12 MG1655
General function: transmembrane transporter activity

## Gene Ontology
Function: integral component of membrane; plasma membrane; transmembrane transporter activity

Protein: Putative metabolite transport protein YdjK (ydjK, b1775, UniProt P76230)